AB-crystallin negatively regulates multiple steps in the intrinsic (mitochondrial) apoptotic pathway
αB-crystallin: Portrait of a malignant chaperone as a cancer therapeutic target. Dmitry Malin, et al. Pharmacol Ther. ;160:1-10. PMC5015648, F2

αB-crystallin negatively regulates multiple steps in the intrinsic (mitochondrial) apoptotic pathway. In the intrinsic apoptotic pathway, genotoxic stress results in p53-dependent activation of the proapoptotic Bcl-2 family member Bax, which translocates to the mitochondria and induces mitochondrial outer membrane permeabilization, cytochrome c (abbreviated “c”) release, and Apaf-1-dependent activation of caspase-9 in the apoptosome. Caspase-9 in turn activates the executioner caspase-3. αB-crystallin binds to p53 to inhibit Bax activation and also binds to Bax to block its mitochondrial translocation. In addition, αB-crystallin binds to procaspase-3 and the p24 intermediate to suppress proteolytic activation of caspase-3.

Automatic matches of the figure's words to Homo sapiens gene names (unchecked): BAX, CASP9, CASP3
